Caption: SeV replication cycle. (A) Genome structure of SeV. Polymerase complex genes nucleocapsid (N), phosphoprotein (P), and large polymerase (L) are color-coded red; matrix (M) is colored yellow; fusion (F) is colored blue; and hemagglutinin-neuraminidase (HN) is colored green. (B) Replication cycle of SeV. During step 1, HN binds sialic-acid-containing receptors, triggering irreversible conformational changes in the F protein that cause fusion of the viral envelope and host cell plasmid membrane. The genome and associated polymerase complexes are delivered into the cytoplasm, where they remain during replication. In step 2, the RNA-dependent RNA-polymerase transcribes viral genes serially starting from the 3′ end. In step 3, viral proteins are translated and processed. In steps 4 and 5, complementary genome is replicated and then serves as a template for replication of negative-sense genomes needed to produce progeny virions. In step 6, F and HN proteins traffic through the secretory pathway to the cell surface. The M protein associates with host cell proteins, viral ribonucleoproteins, envelope glycoprotein tails, and the plasmid membrane to help drive budding of progeny virions. HN receptor-destroying activity is needed for progeny virus release.
Paper: Sendai Virus-Vectored Vaccines That Express Envelope Glycoproteins of Respiratory Viruses. Charles J. Russell, et al. Viruses. 2021 Jun;13(6):1023. PMC8230104, F2
Pathway figure: Sendai Virus-Vectored Vaccines That Express Envelope Glycoproteins of Respiratory Viruses
